sintGEM: Lysine biosynthesis
Organism: Sungouiella intermedia
16 reactions and 14 genes.

1. aspartate kinase (r_0215), EC 2.7.2.4
   ATP + L-aspartate -> 4-phospho-L-aspartate + ADP  (cytoplasm)
   Genes: YER052C [Seq_3051]
   Evidence: PMID 9315655

2. aspartate-semialdehyde dehydrogenase (r_0219), EC 1.2.1.11
   4-phospho-L-aspartate + H+ + NADPH -> L-aspartate 4-semialdehyde + NADP(+) + phosphate  (cytoplasm)
   Genes: YDR158W [Seq_3667]
   Evidence: PMID 2570346

3. homoserine dehydrogenase (NADH) (r_0546), EC 1.1.1.3
   H+ + L-aspartate 4-semialdehyde + NADH -> L-homoserine + NAD  (cytoplasm)
   Genes: YJR139C [Seq_3087]
   Evidence: PMID 8500624, 11341914

4. homoserine dehydrogenase (NADP) (r_0547), EC 1.1.1.3
   H+ + L-aspartate 4-semialdehyde + NADPH -> L-homoserine + NADP(+)  (cytoplasm)
   Genes: YJR139C [Seq_3087]
   Evidence: PMID 8500624

5. homocitrate synthase (r_0543), EC 2.3.3.14
   2-oxoglutarate + acetyl-CoA + H2O -> CoA + H+ + homocitrate  (nucleus)
   Genes: YDL131W [Seq_3410] or YDL131W [Seq_885]

6. homocitrate synthase (r_1838), EC 2.3.3.14
   2-oxoglutarate + acetyl-CoA + H2O -> CoA + H+ + homocitrate  (mitochondrion)
   Genes: YDL131W [Seq_3410] or YDL131W [Seq_885]

7. 2-methylcitrate dehydratase (r_0027), EC 4.2.1.36
   homocitrate <-> but-1-ene-1,2,4-tricarboxylic acid + H2O  (mitochondrion)
   Genes: YDR234W [Seq_1776] or YDR234W [Seq_732]
   Evidence: PMID 5908136

8. homoacontinate hydratase (r_0542), EC 4.2.1.36
   but-1-ene-1,2,4-tricarboxylic acid + H2O <-> homoisocitrate  (mitochondrion)
   Genes: YDR234W [Seq_1776] or YJL200C [Seq_194] or YJL200C [Seq_5163] or YDR234W [Seq_732]
   Evidence: PMID 2507177

9. homoisocitrate dehydrogenase (r_0545), EC 1.1.1.87
   homoisocitrate + NAD -> 2-oxoadipic acid + CO2 + H+ + NADH  (mitochondrion)
   Genes: YIL094C [Seq_2734]
   Evidence: PMID 10714900

10. 2-aminoadipate transaminase (r_0018), EC 2.6.1.39, 2.6.1.57, 2.6.1.7
   2-oxoadipic acid + L-glutamate <-> 2-oxoglutarate + L-2-aminoadipate  (cytoplasm)
   Genes: YER152C [Seq_3845] or YGL202W [Seq_4947] or YJL060W [Seq_650]
   Evidence: PMID 10714900, 19342587

11. phenylalanine transaminase (r_0851), EC 2.6.1.39, 2.6.1.57
   2-oxoglutarate + L-phenylalanine <-> keto-phenylpyruvate + L-glutamate  (cytoplasm)
   Genes: YGL202W [Seq_4947]
   Evidence: PMID 9491082, 9491083

12. saccharopine dehydrogenase (NADP, L-glutamate forming) (r_0989), EC 1.5.1.10
   H+ + L-allysine + L-glutamate + NADPH -> H2O + L-saccharopine + NADP(+)  (cytoplasm)
   Genes: YNR050C [Seq_3916]
   Evidence: PMID 3123231

13. saccharopine dehydrogenase (NAD, L-lysine forming) (r_0988), EC 1.5.1.7
   H2O + L-saccharopine + NAD -> 2-oxoglutarate + H+ + L-lysine + NADH  (cytoplasm)
   Genes: YIR034C [Seq_177]
   Evidence: PMID 3928261

14. tryptophan transaminase (r_1056), EC 2.6.1.39, 2.6.1.57
   2-oxoglutarate + L-tryptophan -> indole-3-pyruvate + L-glutamate  (cytoplasm)
   Genes: YGL202W [Seq_4947]
   Evidence: PMID 9491082, 9491083

15. tyrosine transaminase (r_1063), EC 2.6.1.39, 2.6.1.57
   3-(4-hydroxyphenyl)pyruvate + L-glutamate <-> 2-oxoglutarate + L-tyrosine  (cytoplasm)
   Genes: YGL202W [Seq_4947]
   Evidence: PMID 9491082, 9491083

16. L-aminoadipate-semialdehyde dehydrogenase (NADPH) (r_0678), EC 1.2.1.31, 1.2.1.95, 2.7.8.7
   ATP + H+ + L-2-aminoadipate + NADPH -> AMP + diphosphate + L-allysine + NADP(+)  (cytoplasm)
   Genes: YBR115C [Seq_1672] and YGL154C [Seq_2013]
   Evidence: PMID 3928261